Cep250 (MGI:MGI:108084)
Organism: Mus musculus
Type: Gene Ontology causal activity model

Other statements:
- Cep250 (located in centriole (part of blastoderm cell)) [direct assay: PMID 19117032]
- Cep250 (located in centriole) [sequence orthology: PMID 24421332]
- Cep250 (located in spindle pole centrosome (part of blastoderm cell)) [direct assay: PMID 19117032]